Glutamine Metabolism in Saccharomyces cerevisiae
Subsystem of OptFlux repository model iMH805_775, a genome-scale metabolic model of Saccharomyces cerevisiae. It holds 4 reactions.

1. anthranilate synthase, EC 4.1.3.27
   chorismate + L-Glutamine <=> Anthranilate + L-Glutamate + H+ + Pyruvate  (cytoplasm)
   Evidence: PMID 8001582

2. glutamine-fructose-6-phosphate transaminase, EC 2.6.1.16
   D-Fructose 6-phosphate + L-Glutamine <=> D-Glucosamine 6-phosphate + L-Glutamate  (cytoplasm)
   Evidence: PMID 2656689

3. glutamine synthetase, EC 6.3.1.2
   ATP + L-Glutamate + Ammonium <=> ADP + L-Glutamine + H+ + Phosphate  (cytoplasm)
   Evidence: PMID 9611819

4. glutaminase
   L-Glutamine + H2O <=> L-Glutamate + Ammonium  (cytoplasm)
   Evidence: PMID 3309138